Organism: Homo sapiens

Regulation collected from pathway and interaction resources:
- Binding partners, no direction known: CUL5 [BioGRID, HINT, InnateDB, IntAct, SPIKE; PMID 37087475, 16325183, 21145461, 33961781]; POLR2A [HINT, HuRI, IntAct; PMID 33961781, 32296183]; RNF41 [BioGRID, HINT, HuRI, IntAct; PMID 36446779, 27803151, 28542518, 29560723, 33961781, 25416956, 32296183]; RNF7 [HINT, IntAct, SPIKE; PMID 16325183, 33961781]; SH2B2 [HPRD, HuRI; PMID 15231829]

Intercellular roles and location: intracellular

Target: ASB6
Identifier: Q9NWX5
Protein name: Ankyrin repeat and SOCS box protein 6